Immuno-pathogenicity of MERS-CoV
A comparative review of pathogenesis and host innate immunity evasion strategies among the severe acute respiratory syndrome coronavirus 2 (SARS-CoV-2), severe acute respiratory syndrome coronavirus (SARS-CoV) and the Middle East respiratory syndrome coronavirus (MERS-CoV). Rashed Noor. Arch Microbiol. 2021 Mar 7 :1-9. PMC7937358, F3

Immuno-pathogenicity of MERS-CoV. Details are described in the text. Briefly, upon the viral entry, the type I interferon (IFN)-mediated innate immune response is activated through the production of IFN-α and IFN-β; elevation in macrophages, the tumor necrosis factor α (TNF α), IL-6, IL-12, and IFN-γ. The pathogenesis depends on the IFN antagonists especially ORF4a and ORF4b. Inhibition of the interferon production as well as the type I interferon-induced JAK/STAT and the NF-kβ signaling pathway accelerates the pathogenesis

Automatic matches of the figure's words to Homo sapiens gene names (unchecked): DPP4, IRF3, ATF2
